# Poxviridae major core protein 4a
KEGG ortholog K25975
Symbol: A10L

[Pathways]
Virion - Orthopoxvirus (map03268)

[Functional classification]
KEGG Orthology (KO) > Brite Hierarchies > Viral protein families > Viral proteins
Viral proteins > dsDNA viruses > Poxviridae

[References]
Van Meir E and Wittek R. Fine structure of the vaccinia virus gene encoding the precursor of the major core protein 4 a. Arch Virol 102:19-27 (1988) PMID:3196167
Heljasvaara R et al. The major core protein P4a (A10L gene) of vaccinia virus is essential for correct assembly of viral DNA into the nucleoprotein complex to form immature viral particles. J Virol 75:5778-95 (2001) doi:10.1128/JVI.75.13.5778-5795.2001
